Organism: Homo sapiens

Regulation collected from pathway and interaction resources:
1. MAPK1 (Mitogen-activated protein kinase 1) acts on [this gene product] [HINT, HPRD, PhosphoPoint; PMID 10224087, 12840032]
2. MAPK3 (Mitogen-activated protein kinase 3) acts on [this gene product] [HINT, HPRD, PhosphoPoint; PMID 10224087, 12840032]
3. ZAP70 (Tyrosine-protein kinase ZAP-70) activates [this gene product] [HPRD, HPRD-phos, Kinexus, NetPath, PhosphoPoint, PhosphoSite, REACH, RLIMS-P, SIGNOR, SPIKE, Sparser, Wang, iPTMnet, phosphoELM; PMID 12447358, 17158954]
4. MAP2K2 (Dual specificity mitogen-activated protein kinase kinase 2) acts on [this gene product] [HPRD, PhosphoPoint; PMID 10224087]
5. SYK (Tyrosine-protein kinase SYK) activates [this gene product] [HPRD, Kinexus, Li2012, PhosphoPoint, PhosphoSite, SIGNOR, SPIKE, Wang, iPTMnet, phosphoELM; PMID 12447358]
6. TYK2 (Non-receptor tyrosine-protein kinase TYK2) activates [this gene product] [SIGNOR, iPTMnet; PMID 17785772]
7. VRK3 (Serine/threonine-protein kinase VRK3) activates [this gene product] [SIGNOR; PMID 27346674]
8. AR (Androgen receptor) regulates transcription of [this gene product] [HTRIdb; PMID 20610535]
9. HIF1A (Hypoxia-inducible factor 1-alpha) regulates transcription of [this gene product] [HTRIdb; PMID 19828020]
10. Phosphorylation at Tyr38 by ZAP70 [HPRD, KEA, PhosphoSite; PMID 12447358]; SYK [HPRD, KEA, PhosphoSite; PMID 12447358]
11. Phosphorylation at Tyr138 by ZAP70 [HPRD, KEA, PhosphoSite, REACH, RLIMS-P, SIGNOR, Sparser, phosphoELM; PMID 12447358, 17158954]; SYK [HPRD, KEA, Li2012, PhosphoSite, SIGNOR, phosphoELM; PMID 12447358]; TYK2 [SIGNOR; PMID 17785772]
12. Binding partners, no direction known: FGF7 [HPRD, SPIKE; PMID 1281549, 16189514]

Intercellular roles and location: intracellular
NetPath pathways: T Cell Receptor (TCR)
SignaLink pathways: Receptor tyrosine kinase

Target: DUSP3
Identifier: P51452
Protein name: Dual specificity protein phosphatase 3